# Myrtenol
KEGG compound C11938
Also called: 2-Pinen-10-ol

[Properties]
- Formula: C10H16O
- Exact mass: 152.1201
- Mol weight: 152.2334

[Reactions]
- alpha-Pinene + Reduced acceptor + Oxygen <=> Myrtenol + H2O + Acceptor (R06401, EC 1.14.-.-)
- Myrtenol + Oxygen + Acceptor <=> Myrtenal + 2 H2O + Reduced acceptor (R06402, EC 1.1.-.-)

[Pathways]
- Pinene, camphor and geraniol degradation (map00907)

[Classification]
- Lipids > PR  Prenol lipids > PR01 Isoprenoids > PR0102 C10 isoprenoids (monoterpenes) > PR010212 Bicyclic monoterpenoids
- Phytochemical compounds > Terpenoids > Monoterpenoids (C10) > Cyclic monoterpenes

[Cross-references]
- CAS: 515-00-4
- PubChem: 14099
- LIPIDMAPS: LMPR0102120022
- KNApSAcK: C00037531
- 3DMET: B05579
- NIKKAJI: J2.625E
